One subsystem of Yilmaz2016 - Genome scale metabolic model - Caenorhabditis elegans (iCEL1273) (BioModels MODEL1604210000), a genome-scale metabolic model of Caenorhabditis elegans: 3 reactions and 4 genes.

- myo-Inositol + O2 -> D-Glucuronate + H+ + H2O in the cytosol. myo-Inositol:oxygen oxidoreductase, encoded by C54E4.5.
- D-Glucuronate + H+ <-> D-glucurono-6,3-lactone + H2O in the cytosol. uronolactonase, encoded by unknown gene.
- D-glucurono-6,3-lactone + 2 H2O + NAD+ <-> D-Glucarate + 3 H+ + NADH in the cytosol. D-Glucuronolactone:NAD+ oxidoreductase, encoded by (alh-2 or alh-4) or alh-12.

Subsystem: Ascorbate and aldarate metabolism